Organism: Mus musculus

Ligands in cell-cell communication lists:
Vcam1 (Vascular cell adhesion protein 1): listed by CellChatDB v2, LIANA mouse consensus; VCAM signalling; cell-cell contact; PMID 9525279
Cyr61: listed by Baccin 2020; ecm ligand; curators' verdict: correct; PMID 16988024
Fn1 (Fibronectin): listed by Baccin 2020; ecm ligand; curators' verdict: correct; PMID 16988024
Icam1 (Intercellular adhesion molecule 1): listed by Baccin 2020; membrane ligand; curators' verdict: correct; PMID 16988024
Plg (Plasminogen): listed by Baccin 2020; ecm ligand; curators' verdict: correct; PMID 16988024
Vtn (Vitronectin): listed by Baccin 2020; ecm ligand; curators' verdict: correct; PMID 16988024

Receptor: Itgad+Itgb2